Organism: Homo sapiens
Source: DisGeNet, disease

Members (19):
1. 2, ALOX5, APOA1, APOC2, APOC3, C4B, CYP1A1, CYP2E1, FCER1A, HLA-B, HLA-DPB1, HLA-DQB1, IL18, IL4, KNG1, MPO, MTHFR, TAC1, TTR

Category: Morbilliform Drug Reaction